Organism: Lacticaseibacillus paracasei (strain ATCC 334 / BCRC 17002 / CCUG 31169 / CIP 107868 / KCTC 3260 / NRRL B-441) (Lactobacillus paracasei)

Sub-pathway: GMP from XMP (L-Gln route)
Step 1 of 1: GMP synthase [glutamine-hydrolyzing], gene guaA (LSEI_1979), UniProt Q036Y5, EC 6.3.5.2
  XMP + L-glutamine + ATP + H2O = GMP + L-glutamate + AMP + diphosphate + 2 H(+) [RHEA:11680]
  Evidence for the pathway: by sequence model

Pathway: GMP biosynthesis (purine metabolism) in Lacticaseibacillus paracasei (strain ATCC 334 / BCRC 17002 / CCUG 31169 / CIP 107868 / KCTC 3260 / NRRL B-441) (Lactobacillus paracasei).
